Fermentation to Propanoate (MetaCyc pathway class)

ModelSEED biochemistry holds 29 reactions in this class.

Broader classes: Fermentation to Short-Chain Fatty Acids; ; Generation of Precursor Metabolite and Energy; Degradation/Utilization/Assimilation

Narrower classes: Pyruvate Fermentation to Propanoate

Pathways whose reactions all fall in this class (13):
- (S)-propane-1,2-diol degradation (5 reactions)
- acetate and ATP formation from acetyl-CoA I (2 reactions)
- L-alanine biosynthesis II (1 reactions)
- L-alanine degradation II (to D-lactate) (3 reactions)
- L-alanine degradation III (1 reactions)
- L-alanine fermentation to propanoate and acetate (12 reactions)
- L-glutamate degradation I (1 reactions)
- L-glutamate degradation VI (to pyruvate) (4 reactions)
- L-glutamate degradation VIII (to propanoate) (12 reactions)
- pyruvate fermentation to acetate I (4 reactions)
- pyruvate fermentation to acetate VII (4 reactions)
- pyruvate fermentation to propanoate I (8 reactions)
- pyruvate fermentation to propanoate II (acrylate pathway) (5 reactions)